RBPJ (recombination signal binding protein for immunoglobulin kappa J region)
Signalling relations curated in SPIKE. Organism: Homo sapiens.

Member of: notch1-rbpsuh (complex); RBPJ-SMRT (complex); MAML1-RBPJ (complex)
Upstream: MAML1 activates (+) the regulation of HES5 by notch1-rbpsuh by physical interaction, acting on RBPJ [Bray 2006, PMID 16921404]
Upstream: NCOR1 inhibits (-) RBPJ by physical interaction [van der Vos 2008, PMID 18391971]
Downstream: RBPJ inhibits (-) HES5 by transcription regulation
Interacts with: NOTCH1 (IP) [PMID 8749394, 10713164, 16713569]; NCOR1 [PMID 9694793]; COPS5 (IP) [PMID 16713569]; NOTCH3 [PMID 11518718]; CIRSR [PMID 9874765]; MAML1 (Y2H) [PMID 16921404, 17145710]; NCOR2 (Y2H) [PMID 9694793, 10713164, 17145710, 18391971]; NOTCH2 [PMID 11518718]; SNW1 (Y2H) [PMID 10713164, 17145710]; SPEN (IP) [PMID 12374742, 16713569]; NOTCH4 [PMID 11518718]